Curated chemical-gene interactions, Comparative Toxicogenomics Database
Organism: Danio rerio

The compound results in decreased expression of mRNA:
- baxa, casp8, sod2, thrb, tshba (PMID 31521933)
- nfe2l2a (PMID 30553213)

The compound affects the expression of mRNA:
- cat, esr1, sod1, tp53 (PMID 31521933)

The compound results in increased expression of mRNA:
- il1b (PMID 31521933)

Interactions in context:
- [Chlorpyrifos co-treated with the compound] results in decreased expression of BAXA mRNA (PMID 31521933)
- [Chlorpyrifos co-treated with the compound] results in increased expression of CASP9 mRNA (PMID 31521933)
- [Malathion co-treated with Chlorpyrifos co-treated with the compound] results in increased expression of CASP9 mRNA (PMID 31521933)
- [Malathion co-treated with the compound] results in increased expression of CASP9 mRNA (PMID 31521933)
- [Chlorpyrifos co-treated with the compound] results in decreased expression of CAT mRNA (PMID 31521933)
- [Malathion co-treated with Chlorpyrifos co-treated with the compound] results in decreased expression of CAT mRNA (PMID 31521933)
- [Malathion co-treated with the compound] results in decreased expression of CAT mRNA (PMID 31521933)
- [Chlorpyrifos co-treated with the compound] results in increased expression of CRHB mRNA (PMID 31521933)
- [Malathion co-treated with Chlorpyrifos co-treated with the compound] results in increased expression of CRHB mRNA (PMID 31521933)
- [Malathion co-treated with the compound] affects the expression of CRHB mRNA (PMID 31521933)
- [Chlorpyrifos co-treated with the compound] affects the expression of CXCL18B mRNA (PMID 31521933)
- [Malathion co-treated with Chlorpyrifos co-treated with the compound] results in increased expression of CXCL18B mRNA (PMID 31521933)
- [Malathion co-treated with the compound] results in increased expression of CXCL18B mRNA (PMID 31521933)
- [Chlorpyrifos co-treated with the compound] results in decreased expression of CYP19A1A mRNA (PMID 31521933)
- [Malathion co-treated with Chlorpyrifos co-treated with the compound] affects the expression of CYP19A1A mRNA (PMID 31521933)
- [Malathion co-treated with the compound] affects the expression of CYP19A1A mRNA (PMID 31521933)
- [Malathion co-treated with Chlorpyrifos co-treated with the compound] results in decreased expression of ESR1 mRNA (PMID 31521933)
- [Chlorpyrifos co-treated with the compound] affects the expression of IL1B mRNA (PMID 31521933)
- [Malathion co-treated with Chlorpyrifos co-treated with the compound] results in decreased expression of IL1B mRNA (PMID 31521933)
- [Malathion co-treated with the compound] results in decreased expression of IL1B mRNA (PMID 31521933)
- [Malathion co-treated with the compound] results in decreased expression of THRAA mRNA (PMID 31521933)
- [Malathion co-treated with Chlorpyrifos co-treated with the compound] results in decreased expression of THRB mRNA (PMID 31521933)
- [Malathion co-treated with the compound] results in decreased expression of THRB mRNA (PMID 31521933)
- [Chlorpyrifos co-treated with the compound] results in decreased expression of TNFB mRNA (PMID 31521933)
- [Malathion co-treated with Chlorpyrifos co-treated with the compound] affects the expression of TNFB mRNA (PMID 31521933)
- [Malathion co-treated with the compound] results in decreased expression of TNFB mRNA (PMID 31521933)
- [Chlorpyrifos co-treated with the compound] results in decreased expression of TP53 mRNA (PMID 31521933)
- [Malathion co-treated with Chlorpyrifos co-treated with the compound] results in decreased expression of TP53 mRNA (PMID 31521933)
- [Malathion co-treated with the compound] results in decreased expression of TP53 mRNA (PMID 31521933)
- [Chlorpyrifos co-treated with the compound] results in decreased expression of TSHBA mRNA (PMID 31521933)
- [Malathion co-treated with the compound] results in decreased expression of TSHBA mRNA (PMID 31521933)

Effects on cell and tissue processes:
- the compound affects embryo development, in Embryo, Nonmammalian (PMID 30553213)
- the compound affects embryo development, in Embryo, Nonmammalian, Pericardium (PMID 30553213)
- [Chlorpyrifos affects response to insecticide] which results in increased susceptibility to the compound, in Body Regions (PMID 31521933)
- the compound results in increased response to insecticide, in Body Regions (PMID 31521933)
- [the compound results in increased response to insecticide] which results in increased susceptibility to Chlorpyrifos, in Body Regions (PMID 31521933)
- [the compound results in increased response to insecticide] which results in increased susceptibility to Malathion, in Body Regions (PMID 31521933)
- [Malathion affects response to insecticide] which results in increased susceptibility to the compound, in Body Regions (PMID 31521933)

Compound: cyhalothrin (MeSH C037304)
